MNXR192834: exo beta-1,2-glucooligosaccharide sophorohydrolase (non-reducing end)

Reaction: 2 sophorose = (3R,4S,5S,6R)-3-[(2S,3R,4S,5S,6R)-3-[(2S,3R,4S,5S,6R)-4,5-Dihydroxy-6-(hydroxymethyl)-3-[(2S,3R,4S,5S,6R)-3,4,5-trihydroxy-6-(hydroxymethyl)oxan-2-yl]oxyoxan-2-yl]oxy-4,5-dihydroxy-6-(hydroxymethyl)oxan-2-yl]oxy-6-(hydroxymethyl)oxane-2,4,5-triol + H2O
Mass and charge balanced.
Compounds:
- sophorose (MNXM1108486; chebi:1230), C12H22O11, charge 0, SMILES OC[C@H]1O[C@@H](O[C@H]2C(O)O[C@H](CO)[C@@H](O)[C@@H]2O)[C@H](O)[C@@H](O)[C@@H]1O
- (3R,4S,5S,6R)-3-[(2S,3R,4S,5S,6R)-3-[(2S,3R,4S,5S,6R)-4,5-Dihydroxy-6-(hydroxymethyl)-3-[(2S,3R,4S,5S,6R)-3,4,5-trihydroxy-6-(hydroxymethyl)oxan-2-yl]oxyoxan-2-yl]oxy-4,5-dihydroxy-6-(hydroxymethyl)oxan-2-yl]oxy-6-(hydroxymethyl)oxane-2,4,5-triol (MNXM1113926; chebi:148347), C24H42O21, charge 0, SMILES OC[C@H]1O[C@@H](O[C@H]2[C@H](O[C@H]3[C@H](O[C@H]4C(O)O[C@H](CO)[C@@H](O)[C@@H]4O)O[C@H](CO)[C@@H](O)[C@@H]3O)O[C@H](CO)[C@@H](O)[C@@H]2O)[C@H](O)[C@@H](O)[C@@H]1O
- H2O (WATER; mnx:WATER), H2O, charge 0, SMILES [H]O[H]
EC numbers: 3.2.1.214 (exo beta-1,2-glucooligosaccharide sophorohydrolase (non-reducing end))

The same reaction in each source database:
- MetaCyc RXN-21052: beta-(1->2)-glucotetraose + H2O => 2 sophorose
